Organism: Homo sapiens

Regulation collected from pathway and interaction resources:
Signalling regulators without a cited paper, each acts on [this complex]: IL1A, IL1B, IL1RN [CellPhoneDB]

Intercellular roles and location: ecm, receptor, secreted, transmembrane

Target: IL1B+IL1R2+IL1RAP
Identifier: complex of P01584_P27930_Q9NPH3